Polycyclic Aromatic Hydrocarbons
Salmo trutta, Comparative Toxicogenomics Database, MeSH D011084

Polycyclic Aromatic Hydrocarbons results in increased activity of protein:
- CYP1A (PMID 15840531)
